Reaction: cytidine(1402) in 16S rRNA (MNXM1090020) + S-adenosyl-L-methionine (MNXM1363767) = N(4)-methylcytidine(1402) in 16S rRNA (MNXM1090021) + S-adenosyl-L-homocysteine (MNXM1102167)
Not balanced or not checked.
Compounds:
- cytidine(1402) in 16S rRNA (MNXM1090020; rheaG:10286)
- S-adenosyl-L-methionine (MNXM1363767; chebi:59789), C15H23N6O5S, charge 1, SMILES C[S+](CC[C@H]([NH3+])C(=O)[O-])C[C@H]1O[C@@H](N2C=NC3=C2N=CN=C3N)[C@H](O)[C@@H]1O
- N(4)-methylcytidine(1402) in 16S rRNA (MNXM1090021; rheaG:10287)
- S-adenosyl-L-homocysteine (MNXM1102167; chebi:57856), C14H20N6O5S, charge 0, SMILES NC1=NC=NC2=C1N=CN2[C@@H]1O[C@H](CSCC[C@H]([NH3+])C(=O)[O-])[C@@H](O)[C@H]1O

The same reaction in each source database:
- Rhea: cytidine(1402) in 16S rRNA + S-adenosyl-L-methionine = N(4)-methylcytidine(1402) in 16S rRNA + S-adenosyl-L-homocysteine + H(+)

Names: 16S rRNA (cytosine(1402)-N(4))-methyltransferase
EC numbers: 2.1.1.199 (16S rRNA (cytosine(1402)-N(4))-methyltransferase)
Source identifiers: Rhea 42928
MetaNetX MNXR168244
